N-glucosylnicotinate metabolism

Source: MetaCyc pathway diagram

Processes:
1. UDP-α-D-glucose + nicotinate <=> UDP + N-glucosylnicotinate
   catalysed by: UDPG:nicotinate N-glucosyltransferase (inhibited by Zn2+, p-chloromercuribenzoate)

Identifier: PWY-5388
